# YPR196W regulon

Organism: Saccharomyces cerevisiae S288c
Source: YEASTRACT+
Targets: 167 genes: 4 with DNA binding evidence, 163 with expression evidence, 0 with both
Sign: positive means that the factor raises the gene's expression

Chip-on-chip (direct evidence; Harbison 2004, PMID 15343339). Strain S288c. Condition: YPD medium; mid-log phase. Genes bound (4):
YDR543C, YER189W, YRF1-2, YNL337W

Microarray analysis - WT vs TF Deletion (indirect evidence; Reimand 2010, PMID 20385592). Strain BY4741; S288C; R1158. Condition: Standard YPD conditions Dataset ewxtracted from The Longhorn Array Database (LAD). Transcription factor gene deletion. Genes negatively regulated (57):
PHO5, SSE2, SDS24, YCL042W, GLK1, HSP30, STP4, BSC1, PST1, TPS2, YDR222W, PIC2, SPI1, GSY1, IGD1, TPO2, YGR139W, ECL1, RIE1, AIM17, NRE1, YJL017W, DAN4, SFK1, HSP104,
YPS1, YPS3, YLR297W, STP3, IKI3, YLR415C, NDI1, TSL1, RCH1, ARG80, YMR103C, YPK2, PGM2, GAT2, NDE1, YMR181C, GAD1, CHS1, YGP1, ARE2, YNR066C, IZH4, LDS2, IRC10, ECM3,
HRK1, TPO4, FRE5, YPL247C, YDC1, CIP1, YRO2

Microarray analysis - WT vs TF Deletion (indirect evidence; Reimand 2010, PMID 20385592). Strain BY4741; S288C; R1158. Condition: Standard YPD conditions Dataset ewxtracted from The Longhorn Array Database (LAD). Transcription factor gene deletion. Genes positively regulated (106):
OPY1, CKS1, YPT10, TSC10, RRP7, TRM8, PCL2, MBP1, RTK1, YDR209C, RNH202, RRP45, FCF1, DXO1, PAC11, URC2, SMB1, VHR2, UBC6, LCP5, TMT1, QCR6, ERJ5, MLC1, MCY1,
MTL1, YGR051C, YGR079W, CLB1, PRE9, SKI6, MRPL9, CWC22, SAE3, YHS7, CRP1, PEX18, UTP9, RPN10, DSN1, LSM1, ALB1, ASF1, NNF1, RSM7, IPA1, DBR1, RAD27, MTD1, SED5,
MLO50, YLR101C, TOS4, REH1, LSM3, TEM1, YOX1, CDC5, CTF18, FDO1, SPT21, CLN1, ERG8, ZIM17, STB1, RFC3, PCL1, MRPL10, POP3, PSY2, RHO5, PSD1, BNI5, GIM3, NAF1,
YNL120C, DMA2, YAF9, RHO2, DCP1, UTP23, SFM1, HST3, BUB3, WHI2, SGO1, CDC21, UFE1, BUD21, HIS3, RRG7, FRT1, SNX3, SCP1, TAF14, MRP51, PEX25, SWI1, TFB4, BRR1,
CSA1, GCV3, KIN3, YBL028C, HSP26, FDH2

Systematic name: YPR196W
Product: putative maltose-responsive transcription factor
